Pathway: retinol metabolism
Organism: Ovis aries (Sheep)

Class: Cofactor metabolism

Member: Aldehyde dehydrogenase 1A1, gene ALDH1A1, UniProt P51977, EC 1.2.1.19, 1.2.1.28, 1.2.1.3, 1.2.1.36
  an aldehyde + NAD(+) + H2O => a carboxylate + NADH + 2 H(+) [RHEA:16185] PMID:26373694
  all-trans-retinal + NAD(+) + H2O => all-trans-retinoate + NADH + 2 H(+) [RHEA:42080]
  9-cis-retinal + NAD(+) + H2O => 9-cis-retinoate + NADH + 2 H(+) [RHEA:42084]
  11-cis-retinal + NAD(+) + H2O => 11-cis-retinoate + NADH + 2 H(+) [RHEA:47132]
  13-cis-retinal + NAD(+) + H2O => 13-cis-retinoate + NADH + 2 H(+) [RHEA:67332]
  3-deoxyglucosone + NAD(+) + H2O => 2-dehydro-3-deoxy-D-gluconate + NADH + 2 H(+) [RHEA:67244]
  (E)-4-hydroxynon-2-enal + NAD(+) + H2O => (E)-4-hydroxynon-2-enoate + NADH + 2 H(+) [RHEA:67248]
  malonaldehyde + NAD(+) + H2O => 3-oxopropanoate + NADH + 2 H(+) [RHEA:67252]
  hexanal + NAD(+) + H2O => hexanoate + NADH + 2 H(+) [RHEA:67276]
  propanal + NAD(+) + H2O => propanoate + NADH + 2 H(+) [RHEA:67256] PMID:26373694
  acetaldehyde + NAD(+) + H2O => acetate + NADH + 2 H(+) [RHEA:25294]
  benzaldehyde + NAD(+) + H2O => benzoate + NADH + 2 H(+) [RHEA:11840]
  4-aminobutanal + NAD(+) + H2O => 4-aminobutanoate + NADH + 2 H(+) [RHEA:19105]
  D-glyceraldehyde + NAD(+) + H2O => (R)-glycerate + NADH + 2 H(+) [RHEA:30783]
  acrolein + NAD(+) + H2O => acrylate + NADH + 2 H(+) [RHEA:69084]
  butanal + NAD(+) + H2O => butanoate + NADH + 2 H(+) [RHEA:69088]
  pentanal + NAD(+) + H2O => pentanoate + NADH + 2 H(+) [RHEA:69092]
  heptanal + NAD(+) + H2O => heptanoate + NADH + 2 H(+) [RHEA:44108]
  octanal + NAD(+) + H2O => octanoate + NADH + 2 H(+) [RHEA:44100]
  nonanal + NAD(+) + H2O => nonanoate + NADH + 2 H(+) [RHEA:69759]
  decanal + NAD(+) + H2O => decanoate + NADH + 2 H(+) [RHEA:44104]
  undecanal + NAD(+) + H2O => undecanoate + NADH + 2 H(+) [RHEA:88099]
  dodecanoate + NADH + 2 H(+) => dodecanal + NAD(+) + H2O [RHEA:44168]
  tridecanal + NAD(+) + H2O => tridecanoate + NADH + 2 H(+) [RHEA:88103]
  (Z)-hept-4-enal + NAD(+) + H2O => (Z)-hept-4-enoate + NADH + 2 H(+) [RHEA:88111]
  (E)-non-2-enal + NAD(+) + H2O => (E)-non-2-enoate + NADH + 2 H(+) [RHEA:69767]
  (E)-cinnamaldehyde + NAD(+) + H2O => (E)-cinnamate + NADH + 2 H(+) [RHEA:88115]
  3-phenylpropanal + NAD(+) + H2O => 3-phenylpropanoate + NADH + 2 H(+) [RHEA:88119]
  Regulation: Inhibited by duocarmycin analogs.
  Location: Cytoplasm, cytosol. Cell projection, axon
  Function: Cytosolic dehydrogenase that catalyzes the NAD(+)-dependent irreversible oxidation of a wide range of aldehydes to their corresponding carboxylic acid (PubMed:26373694). Functions downstream of retinol dehydrogenases and catalyzes the oxidation of retinaldehyde into retinoic acid, the second step in the oxidation of retinol/vitamin A into retinoic acid. This pathway is crucial to control the levels of retinol and retinoic acid, two important molecules which excess can be teratogenic and cytotoxic (By similarity). Also oxidizes aldehydes resulting from lipid peroxidation like (E)-4-hydroxynon-2-enal/HNE, malonaldehyde and hexanal that form protein adducts and are highly cytotoxic. By participating for instance to the clearance of (E)-4-hydroxynon-2-enal/HNE in the lens epithelium prevents the formation of HNE-protein adducts and lens opacification. Also functions downstream of fructosamine-3-kinase in the fructosamine degradation pathway by catalyzing the oxidation of 3-deoxyglucosone, the carbohydrate product of fructosamine 3-phosphate decomposition, which is itself a potent glycating agent that may react with lysine and arginine side-chains of proteins (By similarity). Also has an aminobutyraldehyde dehydrogenase activity and is probably part of an alternative pathway for the biosynthesis of GABA/4-aminobutanoate in midbrain, thereby playing a role in GABAergic synaptic transmission (By similarity). Displays enzymatic activity toward a variety of aldehyde odorant substrates in vitro and may contribute to odorant metabolism (By similarity).
  Evidence for the pathway: by similarity
Member: Cytochrome P450 1A1, gene CYP1A1, UniProt P56591, EC 1.14.14.1, 4.2.1.152
  an alcohol + oxidized [NADPH--hemoprotein reductase] + H2O + H(+) => an organic molecule + reduced [NADPH--hemoprotein reductase] + O2 [RHEA:17149]
  estrone + reduced [NADPH--hemoprotein reductase] + O2 => 2-hydroxyestrone + oxidized [NADPH--hemoprotein reductase] + H2O + H(+) [RHEA:47208]
  estrone + reduced [NADPH--hemoprotein reductase] + O2 => 4-hydroxyestrone + oxidized [NADPH--hemoprotein reductase] + H2O + H(+) [RHEA:47292]
  estrone + reduced [NADPH--hemoprotein reductase] + O2 => 6alpha-hydroxyestrone + oxidized [NADPH--hemoprotein reductase] + H2O + H(+) [RHEA:47308]
  estrone + reduced [NADPH--hemoprotein reductase] + O2 => 15alpha-hydroxyestrone + oxidized [NADPH--hemoprotein reductase] + H2O + H(+) [RHEA:47312]
  estrone + reduced [NADPH--hemoprotein reductase] + O2 => 16alpha-hydroxyestrone + oxidized [NADPH--hemoprotein reductase] + H2O + H(+) [RHEA:47204]
  17beta-estradiol + reduced [NADPH--hemoprotein reductase] + O2 => 2-hydroxy-17beta-estradiol + oxidized [NADPH--hemoprotein reductase] + H2O + H(+) [RHEA:47212]
  17beta-estradiol + reduced [NADPH--hemoprotein reductase] + O2 => 4-hydroxy-17beta-estradiol + oxidized [NADPH--hemoprotein reductase] + H2O + H(+) [RHEA:47280]
  17beta-estradiol + reduced [NADPH--hemoprotein reductase] + O2 => 6alpha-hydroxy-17beta-estradiol + oxidized [NADPH--hemoprotein reductase] + H2O + H(+) [RHEA:47284]
  17beta-estradiol + reduced [NADPH--hemoprotein reductase] + O2 => 7alpha-hydroxy-17beta-estradiol + oxidized [NADPH--hemoprotein reductase] + H2O + H(+) [RHEA:47288]
  17beta-estradiol + reduced [NADPH--hemoprotein reductase] + O2 => 15alpha-hydroxy-17beta-estradiol + oxidized [NADPH--hemoprotein reductase] + H2O + H(+) [RHEA:47276]
  (5Z,8Z,11Z)-eicosatrienoate + reduced [NADPH--hemoprotein reductase] + O2 => 19-hydroxy-(5Z,8Z,11Z)-eicosatrienoate + oxidized [NADPH--hemoprotein reductase] + H2O + H(+) [RHEA:50076]
  (5Z,8Z,11Z,14Z)-eicosatetraenoate + reduced [NADPH--hemoprotein reductase] + O2 => 16-hydroxy-(5Z,8Z,11Z,14Z)-eicosatetraenoate + oxidized [NADPH--hemoprotein reductase] + H2O + H(+) [RHEA:49972]
  (5Z,8Z,11Z,14Z)-eicosatetraenoate + reduced [NADPH--hemoprotein reductase] + O2 => 17-hydroxy-(5Z,8Z,11Z,14Z)-eicosatetraenoate + oxidized [NADPH--hemoprotein reductase] + H2O + H(+) [RHEA:49968]
  (5Z,8Z,11Z,14Z)-eicosatetraenoate + reduced [NADPH--hemoprotein reductase] + O2 => 18-hydroxy-(5Z,8Z,11Z,14Z)-eicosatetraenoate + oxidized [NADPH--hemoprotein reductase] + H2O + H(+) [RHEA:39811]
  (5Z,8Z,11Z,14Z)-eicosatetraenoate + reduced [NADPH--hemoprotein reductase] + O2 => 19-hydroxy-(5Z,8Z,11Z,14Z)-eicosatetraenoate + oxidized [NADPH--hemoprotein reductase] + H2O + H(+) [RHEA:39759]
  (5Z,8Z,11Z,14Z,17Z)-eicosapentaenoate + reduced [NADPH--hemoprotein reductase] + O2 => 19-hydroxy-(5Z,8Z,11Z,14Z,17Z)-eicosapentaenoate + oxidized [NADPH--hemoprotein reductase] + H2O + H(+) [RHEA:39787]
  (5Z,8Z,11Z,14Z)-eicosatetraenoate + reduced [NADPH--hemoprotein reductase] + O2 => (8R,9S)-epoxy-(5Z,11Z,14Z)-eicosatrienoate + oxidized [NADPH--hemoprotein reductase] + H2O + H(+) [RHEA:49884]
  (5Z,8Z,11Z,14Z)-eicosatetraenoate + reduced [NADPH--hemoprotein reductase] + O2 => (11R,12S)-epoxy-(5Z,8Z,14Z)-eicosatrienoate + oxidized [NADPH--hemoprotein reductase] + H2O + H(+) [RHEA:49880]
  (5Z,8Z,11Z,14Z)-eicosatetraenoate + reduced [NADPH--hemoprotein reductase] + O2 => (14S,15R)-epoxy-(5Z,8Z,11Z)-eicosatrienoate + oxidized [NADPH--hemoprotein reductase] + H2O + H(+) [RHEA:49856]
  (5Z,8Z,11Z,14Z)-eicosatetraenoate + reduced [NADPH--hemoprotein reductase] + O2 => (14R,15S)-epoxy-(5Z,8Z,11Z)-eicosatrienoate + oxidized [NADPH--hemoprotein reductase] + H2O + H(+) [RHEA:49860]
  (5Z,8Z,11Z,14Z,17Z)-eicosapentaenoate + reduced [NADPH--hemoprotein reductase] + O2 => (17R,18S)-epoxy-(5Z,8Z,11Z,14Z)-eicosatetraenoate + oxidized [NADPH--hemoprotein reductase] + H2O + H(+) [RHEA:39779]
  (4Z,7Z,10Z,13Z,16Z,19Z)-docosahexaenoate + reduced [NADPH--hemoprotein reductase] + O2 => (19S,20R)-epoxy-(4Z,7Z,10Z,13Z,16Z)-docosapentaenoate + oxidized [NADPH--hemoprotein reductase] + H2O + H(+) [RHEA:52124]
  (4Z,7Z,10Z,13Z,16Z,19Z)-docosahexaenoate + reduced [NADPH--hemoprotein reductase] + O2 => (19R,20S)-epoxy-(4Z,7Z,10Z,13Z,16Z)-docosapentaenoate + oxidized [NADPH--hemoprotein reductase] + H2O + H(+) [RHEA:52120]
  all-trans-retinol + reduced [NADPH--hemoprotein reductase] + O2 => all-trans-retinal + oxidized [NADPH--hemoprotein reductase] + 2 H2O + H(+) [RHEA:42092]
  all-trans-retinal + reduced [NADPH--hemoprotein reductase] + O2 => all-trans-retinoate + oxidized [NADPH--hemoprotein reductase] + H2O + 2 H(+) [RHEA:42088]
  (13S)-hydroperoxy-(9Z,11E)-octadecadienoate => 13-oxo-(9Z,11E)-octadecadienoate + H2O [RHEA:48716]
  (12S)-hydroperoxy-(5Z,8Z,10E,14Z)-eicosatetraenoate => 12-oxo-(5Z,8Z,10E,14Z)-eicosatetraenoate + H2O [RHEA:37947]
  (15S)-hydroperoxy-(5Z,8Z,11Z,13E)-eicosatetraenoate => 15-oxo-(5Z,8Z,11Z,13E)-eicosatetraenoate + H2O [RHEA:48636]
  (5S)-hydroperoxy-(6E,8Z,11Z,14Z)-eicosatetraenoate => 5-oxo-(6E,8Z,11Z,14Z)-eicosatetraenoate + H2O [RHEA:48632]
  Cofactors: heme
  Location: Endoplasmic reticulum membrane; Peripheral membrane protein. Mitochondrion inner membrane; Peripheral membrane protein. Microsome membrane; Peripheral membrane protein. Cytoplasm
  Function: A cytochrome P450 monooxygenase involved in the metabolism of various endogenous substrates, including fatty acids, steroid hormones and vitamins. Mechanistically, uses molecular oxygen inserting one oxygen atom into a substrate, and reducing the second into a water molecule, with two electrons provided by NADPH via cytochrome P450 reductase (CPR; NADPH-ferrihemoprotein reductase). Catalyzes the hydroxylation of carbon-hydrogen bonds. Exhibits high catalytic activity for the formation of hydroxyestrogens from estrone (E1) and 17beta-estradiol (E2), namely 2-hydroxy E1 and E2, as well as D-ring hydroxylated E1 and E2 at the C15alpha and C16alpha positions. Displays different regioselectivities for polyunsaturated fatty acids (PUFA) hydroxylation. Catalyzes the epoxidation of double bonds of certain PUFA. Converts arachidonic acid toward epoxyeicosatrienoic acid (EET) regioisomers, 8,9-, 11,12-, and 14,15-EET, that function as lipid mediators in the vascular system. Displays an absolute stereoselectivity in the epoxidation of eicosapentaenoic acid (EPA) producing the 17(R),18(S) enantiomer. May play an important role in all-trans retinoic acid biosynthesis in extrahepatic tissues. Catalyzes two successive oxidative transformation of all-trans retinol to all-trans retinal and then to the active form all-trans retinoic acid. May also participate in eicosanoids metabolism by converting hydroperoxide species into oxo metabolites (lipoxygenase-like reaction, NADPH-independent).
  Evidence for the pathway: by similarity
